Decrease, Chitin laminar organization leads to Weak, Procuticle protection
Key event relationship 2755, AOP-Wiki
Upstream event: Decrease, Chitin laminar organization
Downstream event: Weak, Procuticle protection

Part of:
- Knickkopf leading to mortality (AOP 467)